Pathway figure: Impact of CBF overexpression on the relative expression of genes involved in the monolignol biosynthetic pathway
Paper: Wood Architecture and Composition Are Deeply Remodeled in Frost Sensitive Eucalyptus Overexpressing CBF/DREB1 Transcription Factors. Phi Bang Cao, et al. Int J Mol Sci. 2020 Apr;21(8):3019. PMC7215815, F7

Caption: Impact of CBF overexpression on the relative expression of genes involved in the monolignol biosynthetic pathway. Transcript levels are relative to control plants, and were analyzed by RTqPCR. This pathway represents the main biosynthetic route toward the monolignols coniferyl and sinapyl alcohol, giving rise to G and S units, respectively, adapted from [] (R = shikimic or quinic acid). The analyses included 17 bona fide genes (*) from the core vascular lignin toolbox involved in developmental lignification [], and 14 additional isoforms showing induction in response to abiotic stresses in previous studies []. The green color in the heat maps illustrates induction of gene expression (ratio > 1) in transgenic CBF-OE plants, relative to control plants. Ratio values are provided in . Gene abbreviations are given according to []: PAL: phenylalanine ammonia lyase; C4H: cinnamate-4-hydroxylase; 4CL: 4-hydroxycinnamate CoA ligase; HCT: hydroxycinnamoyl transferase; C3H: p-coumarate 3-hydroxylase; CCR: cinnamoyl CoA reductase; CCoAOMT: caffeoyl-CoA 3-O-methyltransferase; F5H: ferulate 5-hydroxylase; COMT: caffeic acid O-methyltransferase; CAD: cinnamyl alcohol dehydrogenase.
